Sodium/hydrogen exchanger 1 (gene SLC9A1, UniProt P19634, HMDBP02555, locus 1p36.1-p35); also called APNH, NHE-1, Na(+)/H(+) antiporter, amiloride-sensitive, Na(+)/H(+) exchanger 1, Solute carrier family 9 member 1

Organism: Homo sapiens
Location: Membrane; Multi-pass membrane protein
General function: Involved in solute:hydrogen antiporter activity
Specific function: Involved in pH regulation to eliminate acids generated by active metabolism or to counter adverse environmental conditions. Major proton extruding system driven by the inward sodium ion chemical gradient. Plays an important role in signal transduction
Domains: Na_H_Exchanger (PF00999)

Associated metabolites
Sodium; Amiloride (PMID 10841524, 11604219, 11688549, 12872009, 12881227)

Gene Ontology
Component: intrinsic to membrane; integral to membrane; membrane part; cell part
Function: hydrogen ion transmembrane transporter activity; monovalent inorganic cation transmembrane transporter activity; inorganic cation transmembrane transporter activity; solute:hydrogen antiporter activity; solute:cation antiporter activity; cation transmembrane transporter activity; sodium:hydrogen antiporter activity; monovalent cation:hydrogen antiporter activity; ion transmembrane transporter activity; substrate-specific transmembrane transporter activity; transmembrane transporter activity; transporter activity
Process: monovalent inorganic cation homeostasis; regulation of ph; transport; establishment of localization; cation homeostasis; biological regulation; ion homeostasis; sodium ion transport; monovalent inorganic cation transport; regulation of biological quality; ion transport; cation transport; homeostatic process; transmembrane transport; chemical homeostasis

References
PMID 15489334, PMID 16710414, PMID 18669648, PMID 19690332, PMID 18088087, PMID 17525332, PMID 11350981, PMID 17050540, PMID 2536298, PMID 2154036, PMID 1712287, PMID 8283968, PMID 10913675, PMID 8068684, PMID 9688597, PMID 10713111, PMID 11696366, PMID 12226101, PMID 12809501, PMID 14680478, PMID 15677483, PMID 16710297